A KEGG ortholog group

Reactions catalysed:
- Phenylpyruvate + Oxygen <=> 2-Hydroxyphenylacetate + CO2 (R01372)
- 3-(4-Hydroxyphenyl)pyruvate + Oxygen <=> Homogentisate + CO2 (R02521)

Pathways:
- Ubiquinone and other terpenoid-quinone biosynthesis (map00130)
- Tyrosine metabolism (map00350)
- Phenylalanine metabolism (map00360)
- Metabolic pathways (map01100)
- Biosynthesis of cofactors (map01240)

Modules:
- Tyrosine degradation, tyrosine => homogentisate (M00044)

Diseases:
- Tyrosinemia (H00165)

Functional classification:
- KEGG Orthology (KO) > Brite Hierarchies > Protein families: signaling and cellular processes > Exosome
- Enzymes > 1. Oxidoreductases > 1.13  Acting on single donors with incorporation of molecular oxygen (oxygenases) > 1.13.11  With incorporation of two atoms of oxygen > 1.13.11.27  this ortholog
- Exosome > Exosomal proteins > Exosomal proteins of other body fluids (saliva and urine)

This ortholog is 4-hydroxyphenylpyruvate dioxygenase.
KEGG ortholog K00457
Symbol: HPD, hppD
EC: 1.13.11.27

Genes in model organisms:
- Homo sapiens (human): HPD
- Mus musculus (house mouse): Hpd
- Drosophila melanogaster (fruit fly): Hpd
- Caenorhabditis elegans (nematode): C31H2.4, hpd-1
- Arabidopsis thaliana (thale cress): PDS1
- Rattus norvegicus (rat): Hpd
- Danio rerio (zebrafish): hpda, hpdb
- Oryza sativa japonica (Japanese rice): P0669G09.6
- Pseudomonas aeruginosa PAO1: PA0242, hpd
- Synechocystis sp. PCC 6803: ppd

Cross-references:
- COG: COG3185
- GO: 0003868

References:
- Awata H et al. Structure of the human 4-hydroxyphenylpyruvic acid dioxygenase gene (HPD). Genomics 23:534-9 (1994) PMID:7851880
- Denoya CD et al. A Streptomyces avermitilis gene encoding a 4-hydroxyphenylpyruvic acid dioxygenase-like protein that directs the production of homogentisic acid and an  ochronotic pigment in Escherichia coli. J Bacteriol 176:5312-9 (1994) PMID:8071207
